Mir467a-10 (MGI:MGI:4834296)
GO-CAM causal activity model. Organism: Mus musculus.

Annotated activities:
- Mir467a-10 acts causally upstream of or within long-term synaptic potentiation [PMID 25858512]
- Mir467a-10 acts causally upstream of or within sensory perception of sound [PMID 23646144]
- Mir467a-10 acts causally upstream of or within cellular response to leukemia inhibitory factor [PMID 20439489]
- Mir467a-10 acts causally upstream of or within positive regulation of cell growth [PMID 21911408]
Other statements:
- Mir467a-10 (part of RISC complex) [PMID 23185045]